DDX1 (Homo sapiens): relations recorded in PhosphoSitePlus

DDX1 has its phosphorylation controlled by ATM [PMID 25176654].